MNXR204175: reaction in the MetaNetX namespace

Reaction: CO2 (MNXM13) + 5-amino-1-(5-phospho-D-ribosyl)imidazole (MNXM1560556) = 5-amino-1-(5-phospho-D-ribosyl)imidazole-4-carboxylate (MNXM737371)
Mass and charge balanced.

The same reaction in each source database:
- VMH 5AIZCDC: h + 5-amino-1-(5-phospho-D-ribosyl)imidazole-4-carboxylate => Carbon dioxide + 5-amino-1-(5-phospho-D-ribosyl)imidazole
- VMH AIRCr: Carbon dioxide + 5-amino-1-(5-phospho-D-ribosyl)imidazole => h + 5-amino-1-(5-phospho-D-ribosyl)imidazole-4-carboxylate
